CCL2: pathway-derived functional interactions
Reactome functional interaction network. Organism: Homo sapiens.

CCL2 is acted on by [expression control] CTCF, EP300, GATA2, JUN, NFKB1, RAD21, REL, RELA, SMAD3, SMAD4, SP1, STAT1, STAT3.
CCL2 is functionally linked, without direction, to [same complex, shared input] ACKR2.